Reaction: Diacylglycerol(plasmodium,C16:0,C18:1) + phosphoethanolamine = Phosphatidyl ethanolamine(plasmodium,C16:0,C18:1) + H2O
Not balanced or not checked.
Compounds:
- Diacylglycerol(plasmodium,C16:0,C18:1) (MNXM1092765; biggM:dag_pf_16_0_18_1)
- phosphoethanolamine (MNXM187; chebi:58190), C2H7NO4P, charge -1, SMILES [NH3+]CCOP(=O)([O-])[O-]
- Phosphatidyl ethanolamine(plasmodium,C16:0,C18:1) (MNXM1093923; biggM:pe_pf_16_0_18_1)
- H2O (WATER; mnx:WATER), H2O, charge 0, SMILES [H]O[H]

The same reaction in each source database:
- BiGG: H+ + Ethanolamine phosphate C2H7NO4P + Diacylglycerol(plasmodium,C16:0,C18:1) = H2O H2O + Phosphatidyl ethanolamine(plasmodium,C16:0,C18:1)

Names: Phosphatidyl ethanolamine phospholipaseC(C16:0,C18:1)

Source identifiers: BiGG PEPLC_16_0_18_1
MetaNetX MNXR160523
